Pathway figure: Tn‐R exacerbates AB pathology via Nav1
Paper: Tenascin‐R aggravates Aβ production in the perforant pathway by regulating Nav1.6 activity in APP/PS1 mice. Bin Wang, et al. Alzheimers Dement. 2025 Sep;21(9). PMC12402400, F8
Possible Homo sapiens genes, matched automatically to the figure's text: APP, HP, BACE1, CA1
Possible Mus musculus genes, matched automatically to the figure's text: App, Hp, Bace1, Ca1

Caption: Tn‐R exacerbates Aβ pathology via Nav1.6‐dependent non‐synaptic signaling in the perforant pathway. This schematic illustrates how Tn‐R at NORs drives Aβ overproduction in APP/PS1 mice through non‐synaptic mechanisms. Tn‐R interacts with Nav1.6 and APP, forming a signaling triad that enhances neuronal excitability, APP transcription, and BACE1 expression. Electrical stimulation of the entorhinal cortex induces activity‐dependent Aβ1‐42 release in the perforant pathway and hippocampus, mediated by Nav1.6 as shown via sodium channel blockade. Tn‐R overexpression amplifies Nav1.6 currents and Aβ pathology, while Tn‐R knockdown reduces plaque deposition, suppresses Nav1.6 activity, and rescues cognitive deficits. The GEDC motif within Tn‐R's EGF‐like domain critically regulates Nav1.6, suggesting a therapeutic target. Nav1.6 promotes amyloidogenic gene expression potentially through Na+‐Ca2+ transporter‐mediated NFAT1 inactivation, thereby increasing BACE1 transcription. These findings establish Tn‐R‐Nav1.6 crosstalk at NORs as a non‐synaptic pathway driving Aβ pathogenesis, offering a functional axis for AD intervention without disrupting synaptic transmission. Aβ, amyloid beta; APP, amyloid precursor protein; BACE1, β‐site APP‐cleaving enzyme 1; DG, dentate gyrus; EGF, epidermal growth factor; HP, hippocampus; ISF, interstitial fluid; NORs, nodes of Ranvier; PP, perforant pathway; tn‐R, tenascin‐R
